UDP-N-acetyl-alpha-D-galactosaminuronate biosynthesis (MetaCyc pathway; reactions matched in BKMS-react)

- UDP-N-acetylglucosamine 6-dehydrogenase (EC 1.1.1.136): UDP-N-acetyl-alpha-D-glucosamine + 2 NAD+ + H2O = UDP-2-acetamido-2-deoxy-alpha-D-glucuronate + 2 NADH + 2 H+
   note: natural substrates
   ids: KEGG R00421; MetaCyc 1.1.1.136-RXN; SABIO-RK 876; BRENDA BR29202
-  (EC 5.1.3): UDP-N-acetyl-2-amino-2-deoxy-D-glucuronate <=> UDP-N-acetyl-D-galactosaminuronic acid
   note: natural substrates
   ids: KEGG R08706; MetaCyc RXN-16259
Gene names in square brackets are Swiss-Prot proteins with that EC number.